MNXR112092: choline monooxygenase (NADP)

Reaction: H(+) (MNXM1) + betaine aldehyde (MNXM457) + NADPH (MNXM738702) = NADP(+) (MNXM5) + choline (MNXM90)
Mass and charge balanced.
Compounds:
- H(+) (MNXM1; mnx:PROTON), H, charge 1, SMILES [H+]
- betaine aldehyde (MNXM457; chebi:15710), C5H12NO, charge 1, SMILES C[N+](C)(C)CC=O
- NADPH (MNXM738702; chebi:57783), C21H26N7O17P3, charge -4, SMILES NC(=O)C1=CN([C@@H]2O[C@H](COP(=O)([O-])OP(=O)([O-])OC[C@H]3O[C@@H](N4C=NC5=C4N=CN=C5N)[C@H](OP(=O)([O-])[O-])[C@@H]3O)[C@@H](O)[C@H]2O)C=CC1
- NADP(+) (MNXM5; chebi:58349), C21H25N7O17P3, charge -3, SMILES NC(=O)C1=CC=C[N+]([C@@H]2O[C@H](COP(=O)([O-])OP(=O)([O-])OC[C@H]3O[C@@H](N4C=NC5=C4N=CN=C5N)[C@H](OP(=O)([O-])[O-])[C@@H]3O)[C@@H](O)[C@H]2O)=C1
- choline (MNXM90; chebi:15354), C5H14NO, charge 1, SMILES C[N+](C)(C)CCO
EC numbers: 1.1.1; 1.1.1.-; 1.1.1.1 (alcohol dehydrogenase)

The same reaction in each source database:
- BiGG CHOLD3: Betaine aldehyde + H+ + Nicotinamide adenine dinucleotide phosphate - reduced = Choline C5H14NO + Nicotinamide adenine dinucleotide phosphate
- KEGG R08558: Choline + NADP+ <=> Betaine aldehyde + NADPH + H+
- MetaCyc RXN-12582 (choline monooxygenase (NADP)): choline + NADP+ = betaine aldehyde + NADPH + H+
- ModelSEED rxn12191 (R08558; choline monooxygenase (NADP)): NADP + Choline = NADPH + H+ + Betaine aldehyde
- VMH CHOLDH: Nicotinamide adenine dinucleotide phosphate + Choline => Nicotinamide adenine dinucleotide phosphate - reduced + h + betaine aldehyde
